Reaction: (R)-S-lactoylglutathione = methylglyoxal + glutathione
Mass and charge balanced.

The same reaction in each source database:
- BiGG: (R)-S-Lactoylglutathione = Reduced glutathione + Methylglyoxal
- BiGG: Reduced glutathione + Methylglyoxal = (R)-S-Lactoylglutathione
- KEGG: (R)-S-Lactoylglutathione <=> Glutathione + Methylglyoxal
- MetaCyc: (R)-S-lactoylglutathione <=> methylglyoxal + glutathione
- Rhea: (R)-S-lactoylglutathione = methylglyoxal + glutathione
- SABIO-RK: (R)-S-Lactoylglutathione = Reduced glutathione + Methylglyoxal
- ModelSEED: (R)-S-Lactoylglutathione = GSH + 2-Oxopropanal
- VMH: methylglyoxal + Reduced glutathione => (R)-S-lactoylglutathionate(1-)

Names: GLYCS I; Glyoxalase I; Ni-dependent; Lactoylglutathione lyase; Lactoyl glutathione lyase(apicoplast); (R)-S-lactoylglutathione methylglyoxal-lyase (isomerizing); (R)-S-Lactoylglutathione methylglyoxal-lyase (isomerizing); (R)-S-lactoylglutathione methylglyoxal-lyase (isomerizing, glutathione-forming); R02530; aldoketomutase; glyoxylase I; ketone-aldehyde mutase; lactoylglutathione lyase; methylglyoxalase; GLYOXI-RXN.d; GLYOXI-RXN.e; GLYOXI-RXN.n
EC numbers: 4.4.1.5 (lactoylglutathione lyase)
Source identifiers: BiGG GLYCS_I, BiGG GLYOX_1, BiGG LGTHL, BiGG LGTHLc, KEGG R02530, MetaCyc GLYOXI-RXN, Rhea 19069, SABIO-RK 177, ModelSEED rxn01834, ModelSEED rxn33394, ModelSEED rxn38131, ModelSEED rxn38132, VMH LGTHL
MetaNetX MNXR100355
